Pathway figure: SE inhibited apoptosis of H/R-induced HK-2 cells by upregulating the mitochondrial damage-dependent-JNK expression to downregulate Caspase-3 expression, modulating the JNK/Caspase-3 signaling pathways
Paper: Shenshuaikang Enema, a Chinese Herbal Remedy, Inhibited Hypoxia and Reoxygenation-Induced Apoptosis in Renal Tubular Epithelial Cells by Inhibiting Oxidative Damage-Dependent JNK/Caspase-3 Signaling Pathways Using Network Pharmacology. Hongmei Lu, et al. Evid Based Complement Alternat Med. 2020;2020:9457101. PMC7685836, F7
Text mining of the figure suggests these Homo sapiens genes: DBF4, SH2B3, BCL2L11, BAX, BCL2, BID

Caption: SE inhibited apoptosis of H/R-induced HK-2 cells by upregulating the mitochondrial damage-dependent-JNK expression to downregulate Caspase-3 expression, modulating the JNK/Caspase-3 signaling pathways. H/R: hypoxia/reoxygenation. The solid arrows represent positive feedback; the dotted arrows represent negative feedback. The red line represents the JNK/Caspase-3 signaling pathway; The green represents the action route of SE and target.
